scavenger receptor cysteine rich
Organism: Homo sapiens
Source: OmniPath, functional category of intercellular communication
Parent category: secreted enzyme

Members (6):
- CFI, HHIPL1, LOXL2, LOXL3, LOXL4, PRSS12